Candidate Homo sapiens genes, from OCR of the figure and alias matching: GAPDH, PEPC, FH, PDC, CS

Caption: Molecular strategy of K. europaeus proposed to prevail throughout acetification process. The colors of the proteins represent the phase in which the protein had the highest quantification value. Fine wine (FW), beer (B), end of loading (EL), just before unloading (UL). (A) oxidation of ethanol into acetic acid; (B) TCA cycle; (C) glycolysis; (D) pentose phosphate pathway; (E), amino acids and purines formation from biosynthetic precursors; (F) regulation of protein synthesis; (G) membrane mechanisms for acetic acid release. GAP, glyceraldehyde 3-phosphate; DHAP, dihydroxyacetone phosphate; 3PG, 3-phosphoglycerate; PEP, phosphoenolpyruvate; FGAR, formylglycinamide ribonucleotide; FGAM, formylglycinamidine ribonucleotide; IMP, inosine monophosphate. The definitions of the protein abbreviations and their respective highest quantification values are given (see ). Created with BioRender.com (with publication license).
Paper: Unraveling the Role of Acetic Acid Bacteria Comparing Two Acetification Profiles From Natural Raw Materials: A Quantitative Approach in Komagataeibacter europaeus. Juan J. Román-Camacho, et al. Front Microbiol. 2022;13:840119. PMC9100681, F5
Pathway figure: Unraveling the Role of Acetic Acid Bacteria Comparing Two Acetification Profiles From Natural Raw Materials: A Quantitative Approach in Komagataeibacter europaeus
